MNXR163462: reaction in the MetaNetX namespace

Reaction: S-adenosyl-L-homocysteine (MNXM1102167) + (S)-tetrahydropapaverine (MNXM147341) + H(+) (MNXM1) = S-adenosyl-L-methionine (MNXM1363767) + (S)-6-O-methylnorprotosinomenine (MNXM814664)
Mass and charge balanced.
Compounds:
- S-adenosyl-L-homocysteine (MNXM1102167; chebi:57856), C14H20N6O5S, charge 0, SMILES NC1=NC=NC2=C1N=CN2[C@@H]1O[C@H](CSCC[C@H]([NH3+])C(=O)[O-])[C@@H](O)[C@H]1O
- (S)-tetrahydropapaverine (MNXM147341; chebi:195219), C20H26NO4, charge 1, SMILES COC1=CC2=C(C=C1OC)[C@H](CC1=CC(OC)=C(OC)C=C1)[NH2+]CC2
- H(+) (MNXM1; mnx:PROTON), H, charge 1, SMILES [H+]
- S-adenosyl-L-methionine (MNXM1363767; chebi:59789), C15H23N6O5S, charge 1, SMILES C[S+](CC[C@H]([NH3+])C(=O)[O-])C[C@H]1O[C@@H](N2C=NC3=C2N=CN=C3N)[C@H](O)[C@@H]1O
- (S)-6-O-methylnorprotosinomenine (MNXM814664; chebi:231632), C19H24NO4, charge 1, SMILES COC1=CC2=C(C=C1OC)[C@H](CC1=CC(O)=C(OC)C=C1)[NH2+]CC2

The same reaction in each source database:
- KEGG R11740: (S)-Norlaudanine + S-Adenosyl-L-methionine <=> (S)-Tetrahydropapaverine + S-Adenosyl-L-homocysteine
